Type: protein
Organism: Homo sapiens

Targets:
1. [this protein] up-regulates the activity of PYG (protein family) by phosphorylation. PMID 22225877
2. [this protein] up-regulates the activity of PYGL by phosphorylation at Ser15. PMID 22225877
3. [this protein] up-regulates the activity of PYGM by phosphorylation at Ser15. PMID 22225877

Regulator: PHKG2
Identifier: P15735
Protein name: Phosphorylase b kinase gamma catalytic chain, liver/testis isoform